Mycoredoxins (cpd27542) in ModelSEED biochemistry

MetaCyc Mycoredoxins

Formed in:
- Mycothiol + Mycothiol-mycoredoxin-mixed-disulfides <=> Mycothione + Mycoredoxins (rxn21472)
Consumed in:
- arseno-mycothiol + Mycoredoxins <=> Arsenite + Mycothiol-mycoredoxin-mixed-disulfides (rxn21473, EC 1.20.4.3)